Phytoene synthase 1, chloroplastic (PSY1, UniProt P08196)

Organism: Solanum lycopersicum
EC: 2.5.1.32

Function
Catalyzes the reaction from prephytoene diphosphate to phytoene.

Reactions catalysed
2 all-trans-geranyl-geranyl diphosphate => prephytoene diphosphate + Pyrophosphate
prephytoene diphosphate => Pyrophosphate + Phytoene